MNXR202851: reaction in the MetaNetX namespace

Reaction: a fatty acid (MNXM1371144) + a  beta-D-glucosyll-(1<->1')-sphingoid base (MNXM1561318) = a beta-D-glucosylceramide (MNXM55199) + H2O (WATER)
Not balanced or not checked.
Compounds:
- a fatty acid (MNXM1371144; chebi:28868), CO2*, charge -1, SMILES [*]C(=O)[O-]
- a  beta-D-glucosyll-(1<->1')-sphingoid base (MNXM1561318; chebi:229211), C9H19NO7*, charge 1, SMILES [*][C@@H](O)[C@@H]([NH3+])CO[C@@H]1O[C@H](CO)[C@@H](O)[C@H](O)[C@H]1O
- a beta-D-glucosylceramide (MNXM55199; chebi:83264), C10H17NO8*2, charge 0, SMILES [*]C(=O)N[C@@H](CO[C@@H]1O[C@H](CO)[C@@H](O)[C@H](O)[C@H]1O)[C@@H]([*])O
- H2O (WATER; mnx:WATER), H2O, charge 0, SMILES [H]O[H]

The same reaction in each source database:
- Rhea 78531: a beta-D-glucosylceramide + H2O = a  beta-D-glucosyll-(1<->1')-sphingoid base + a fatty acid
